N-acetylmuramate degradation in Lactobacillus johnsonii (strain CNCM I-12250 / La1 / NCC 533)

Class: Amino-sugar metabolism

Member: N-acetylmuramic acid 6-phosphate etherase, gene murQ (LJ_1819), UniProt Q74HC8, EC 4.2.1.126
  N-acetyl-D-muramate 6-phosphate + H2O = N-acetyl-D-glucosamine 6-phosphate + (R)-lactate [RHEA:26410]
  Function: Specifically catalyzes the cleavage of the D-lactyl ether substituent of MurNAc 6-phosphate, producing GlcNAc 6-phosphate and D-lactate.
  Evidence for the pathway: by sequence model
